Recent developments and trends in the iron- and cobalt-catalyzed Sonogashira reactions
PMC8919418
